Pathway figure: Major physiological functions of the endoplasmic reticulum and their perturbations cause ER stress and activate the unfolded protein response
Paper: Endoplasmic reticulum: ER stress regulates mitochondrial bioenergetics. Roberto Bravo, et al. Int J Biochem Cell Biol. ;44(1):16-20. PMC4118286, F1
Automatic matches of the figure's words to Homo sapiens gene names (unchecked): ATF6, ATF4, EIF2A
Automatic matches of the figure's words to Mus musculus gene names (unchecked): Atf6, Atf4, Eif2a

Caption: Major physiological functions of the endoplasmic reticulum and their perturbations cause ER stress and activate the unfolded protein response. The endoplasmic reticulum (ER) fulfills several important processes within the cell. Proteins of the secretory pathway are synthesized and folded in the oxidative environment of the ER lumen. Properly folded proteins can be distributed to other subcellular compartments through vesicular traffic. Terminally misfolded proteins are exported to the cytoplasm where they are degraded by the proteasome. The ER plays a major role in lipid biosynthesis and calcium handling, the latter being a primary messenger for communication between ER and mitochondria. The ER serves as a homeostatic stress sensor, activating the adaptive unfolded protein response (UPR) to restore the folding capacity of the ER.
